DIR1
Organism: Arabidopsis thaliana
Protein name: Putative lipid-transfer protein DIR1

Receptors in cell-cell communication lists:
1. CERK1 (Chitin elicitor receptor kinase 1): listed by PlantPhoneDB; from BIOGRID